Reactions and enzymes of one metabolic pathway
- glucose-6-phosphate isomerase (EC 5.3.1.9) [Homo sapiens GPI; Mus musculus Gpi; Saccharomyces cerevisiae S288C PGI1; Escherichia coli K-12 pgi; Arabidopsis thaliana PGI1, PGIC; Bacillus subtilis subsp. subtilis str. 168 pgi]: alpha-D-glucose 6-phosphate = beta-D-fructofuranose 6-phosphate
   note: reversible; natural substrates
   ids: KEGG R02740; MetaCyc PGLUCISOM-RXN; BRENDA BR240
- sucrose 6F-phosphate phosphorylase (EC 2.4.1.329); sucrose phosphorylase (EC 2.4.1.7): sucrose + phosphate = D-fructose + alpha-D-glucose 1-phosphate
   note: natural substrates
   ids: KEGG R00803,R06034; MetaCyc SUCROSE-PHOSPHORYLASE-RXN; SABIO-RK 1148; BRENDA BR47498,BS375309,BS407397
- ribokinase (EC 2.7.1.15) [Homo sapiens RBKS; Mus musculus Rbks; Saccharomyces cerevisiae S288C RBK1; Escherichia coli K-12 rbsK; Arabidopsis thaliana RBSK; Bacillus subtilis subsp. subtilis str. 168 ccrZ, rbsK]; glucokinase (EC 2.7.1.2) [Saccharomyces cerevisiae S288C EMI2, GLK1; Escherichia coli K-12 glk; Bacillus subtilis subsp. subtilis str. 168 glcK]; fructokinase (EC 2.7.1.4) [Escherichia coli K-12 mak; Arabidopsis thaliana At2g31390, At1g06030, At1g06020, At3g59480, At4g10260, At1g66430, At5g51830, At1g50390; Bacillus subtilis subsp. subtilis str. 168 gmuE]; hexokinase (EC 2.7.1.1) [Homo sapiens HKDC1, HK1, HK2, HK3, GCK; Mus musculus Hkdc1, Hk1, Hk2, Hk3, Gck; Saccharomyces cerevisiae S288C HXK1, HXK2; Arabidopsis thaliana HXK1, HXK2, HXK3, At3g20040, At1g47840, At4g37840]: ATP + D-fructose = ADP + D-fructose 6-phosphate
   note: natural substrates
   ids: KEGG R00760,R00867,R03920; MetaCyc FRUCTOKINASE-RXN; SABIO-RK 1116,8091; BRENDA BR47777
- phosphoglucosamine mutase (EC 5.4.2.10) [Escherichia coli K-12 glmM; Bacillus subtilis subsp. subtilis str. 168 glmM]; phosphoglucomutase (alpha-D-glucose-1,6-bisphosphate-dependent) (EC 5.4.2.2) [Homo sapiens PGM1, PGM2; Mus musculus Pgm1, Pgm2; Saccharomyces cerevisiae S288C PGM1, PGM2; Escherichia coli K-12 pgm; Arabidopsis thaliana At1g23190, At1g70730, PGMP; Bacillus subtilis subsp. subtilis str. 168 pgcA]; phosphoacetylglucosamine mutase (EC 5.4.2.3) [Homo sapiens PGM3; Mus musculus Pgm3; Saccharomyces cerevisiae S288C PCM1; Arabidopsis thaliana DRT101]; phosphoglucomutase (glucose-cofactor) (EC 5.4.2.5); phosphomannomutase (EC 5.4.2.8) [Homo sapiens PMM1, PMM2; Mus musculus Pmm1, Pmm2; Saccharomyces cerevisiae S288C SEC53; Escherichia coli K-12 manB; Arabidopsis thaliana PMM]: alpha-D-glucose 1-phosphate = D-glucose 6-phosphate
   note: natural substrates
   ids: KEGG R08639; MetaCyc PHOSPHOGLUCMUT-RXN,RXN-16999; SABIO-RK 12817,7674; BRENDA BR18,BS1162
Gene names in square brackets are Swiss-Prot proteins with that EC number.

Pathway: sucrose degradation IV (sucrose phosphorylase) (MetaCyc pathway; reactions matched in BKMS-react)